RHEA:32991: 2 a 1-acyl-sn-glycero-3-phosphocholine = sn-glycerol 3-phosphocholine + a 1,2-diacyl-sn-glycero-3-phosphocholine

Left side:
- 2 x a 1-acyl-sn-glycero-3-phosphocholine [1-O-acyl-sn-glycero-3-phosphocholine]: CHEBI:58168; formula C9H19NO7PR, charge 0; SMILES [1*]C(=O)OC[C@@H](O)COP(=O)([O-])OCC[N+](C)(C)C
Right side:
- sn-glycerol 3-phosphocholine [choline alfoscerate]: CHEBI:16870; formula C8H20NO6P, charge 0; SMILES C[N+](C)(C)CCOP(=O)([O-])OC[C@H](O)CO
- a 1,2-diacyl-sn-glycero-3-phosphocholine [1,2-diacyl-sn-glycero-3-phosphocholine]: CHEBI:57643; formula C10H18NO8PR2, charge 0; SMILES [1*]C(=O)OC[C@H](COP(=O)([O-])OCC[N+](C)(C)C)OC([2*])=O
Reaction SMILES (left to right): [1*]C(=O)OC[C@@H](O)COP(=O)([O-])OCC[N+](C)(C)C.[1*]C(=O)OC[C@@H](O)COP(=O)([O-])OCC[N+](C)(C)C>>C[N+](C)(C)CCOP(=O)([O-])OC[C@H](O)CO.[1*]C(=O)OC[C@]([H])(COP(=O)([O-])OCC[N+](C)(C)C)OC([2*])=O
Status: approved, chemically balanced.
General form of 1 reaction(s):
- 2 1-hexadecanoyl-sn-glycero-3-phosphocholine = 1,2-dihexadecanoyl-sn-glycero-3-phosphocholine + sn-glycerol 3-phosphocholine (RHEA:40879)

Enzymes curated in Swiss-Prot (3 proteins, 3 organisms):
- Rattus norvegicus (Rat): Aspg, 60 kDa lysophospholipase (O88202; physiological direction left-to-right; experimental; PMID:10320809)
- Homo sapiens (Human): ASPG, 60 kDa lysophospholipase (Q86U10; physiological direction left-to-right; by similarity)
- Mus musculus (Mouse): Aspg, 60 kDa lysophospholipase (A0JNU3; physiological direction left-to-right; by similarity)

Literature: PMID:10231538, PMID:8119970, PMID:10320809, PMID:8051052
